Pathway figure: Targeting MicroRNAs in Cancer: Rationale, Strategies and Challenges
Paper: Targeting MicroRNAs in Cancer: Rationale, Strategies and Challenges. Ramiro Garzon, et al. Nat Rev Drug Discov. ;9(10):775-789. PMC3904431
Candidate Homo sapiens genes, from OCR of the figure and alias matching: SP1, BCL2L11, SOX4, CDC42, INPP5D, PTEN, PDCD4, CEBPB, CDK6, MMP2, KIT, HOXA1, HDAC4, BCL2, MCL1, DNMT1, HOXD10, DNMT3A

Caption: In thiscartoon we graphically represent the relationship between critical oncogenic transcriptome networks and the miRNome. Target mRNAs for each major pathway are represented by circles with a unique color. MiRNAs are represented as hairpins structures in the center. The arrows connecting miRNAs and mRNAs indicate validated mRNA-miRNA interactions. The small arrow next to the circles indicate the biological effects on the pathway by the miRNA action on its target (i.e. miR-15a induces apoptosis by targeting BCL-2 or miR-29b suppresses cell proliferation by blocking CDK6. Some miRNAs like miR-29b, coordinately regulate multiple targets within different pathways. As shown in the cartoon, miR-29b modulates target mRNAs involved in apoptosis, cell proliferation, DNA methylation, histone acetylation and cell adhesion.
